Reaction class: C1b-C2b:*-*:C1c+C8y-C2c+C8y; C1c-C2c:*-*:C1b+C1b+C5a-C1b+C2b+C5a
KEGG reaction class RC02037 (atom-type changes at the reaction centre, the different atoms and the matched atoms)

## Substrate-product pairs
* Benzylsuccinyl-CoA / E-Phenylitaconyl-CoA
* Naphthyl-2-methyl-succinyl-CoA / Naphthyl-2-methylene-succinyl-CoA

## Reactions
* Benzylsuccinyl-CoA + 2 Electron-transferring flavoprotein <=> E-Phenylitaconyl-CoA + 2 Reduced electron-transferring flavoprotein (R05584)
* Naphthyl-2-methyl-succinyl-CoA <=> Naphthyl-2-methylene-succinyl-CoA + 2 H+ (R06905)

## Pathways
* Toluene degradation (rn00623)
* Naphthalene degradation (rn00626)
* Metabolic pathways (rn01100)
* Microbial metabolism in diverse environments (rn01120)
* Degradation of aromatic compounds (rn01220)

## Orthologs
* (R)-benzylsuccinyl-CoA dehydrogenase [EC:1.3.8.3] (K07545)
* naphthyl-2-methylsuccinyl-CoA dehydrogenase [EC:1.3.99.-] (K15571)
